MNXR103846: RE3241

Reaction: 3-oxo-(9Z-octadecenoyl)-CoA (MNXM1101997) + CO2 (MNXM13) + CoA (MNXM727276) = malonyl-CoA (MNXM1106093) + (9Z)-hexadecenoyl-CoA (MNXM1364251) + H(+) (MNXM1)
Mass and charge balanced.

The same reaction in each source database:
- BiGG RE3241C (RE3241): CO2 CO2 + Coenzyme A + 3-oxo-cis-9-octadecenoyl-CoA = H+ + Hexadecenoyl-CoA (n-C16:1CoA) + Malonyl CoA C24H33N7O19P3S
- BiGG RE3241R (RE3241): Coenzyme A + CO2 CO2 + 3-oxo-cis-9-octadecenoyl-CoA = H+ + Hexadecenoyl-CoA (n-C16:1CoA) + Malonyl CoA C24H33N7O19P3S
- VMH RE3241C: h + Hexadecenoyl-CoA (n-C16:1CoA) + Malonyl-CoA => Carbon dioxide + Coenzyme A + 3-oxo-cis-9-octadecenoyl-CoA
- VMH RE3241R: h + Malonyl-CoA + Hexadecenoyl-CoA (n-C16:1CoA) => Carbon dioxide + Coenzyme A + 3-oxo-cis-9-octadecenoyl-CoA
